LRRK2 activity
Parkinson's Disease Map. Organism: Homo sapiens.

Reactions and influences:
1. LRRK2 [neuron] => LRRK2 [nucleus] (stimulated by SIAH1 [neuron]; PMID 31626293)
2. LRRK2 {mutated G2019S} [neuron] => LRRK2 {mutated G2019S} [nucleus] (stimulated by SIAH1 [neuron]; PMID 31626293)
3. LMNA [nucleus] + LRRK2 [nucleus] => LMNA:LRRK2 [nucleus] (inhibited by LRRK2 {mutated G2019S} [nucleus]; PMID 31626293)
4. LMNA:LRRK2 [nucleus] stimulates nuclear lamina integrity [nucleus] (PMID 31626293)
5. LRRK2 {mutated G2019S} [nucleus] inhibits nuclear lamina (LAMB1) [nucleus] (PMID 23075850)
6. LMNA mRNA [nucleus] => LMNA [nucleus] (translation; PMID 22308344, 24203701)
7. LMNA [nucleus] => LMNA {isoform 6} [nucleus] (uncertain step; PMID 24315443)
8. LMNA {isoform 6} [nucleus] activates cell aging [nucleus] (PMID 24315443)
9. LMNA {isoform 6} [nucleus] inhibits dendrite development [neuron] (PMID 24315443)
10. LRRK2 [neuron] + ARHGEF7 [neuron] => ARHGEF7:LRRK2 [trans-Golgi network] (catalysed by RAB29 [neuron]; inhibited by CSNK1A1 [neuron]; PMID 25500533)
11. LRRK2 [neuron] => LRRK2 {phosphorylated at S935, phosphorylated at s1444, phosphorylated at S910} [neuron] (catalysed by PKA {active} [neuron], CSNK1A1 [neuron]; inhibited by PP1 (PPP1CC:PPP1CB:PPP1CA) [neuron]; PMID 25500533, 21390248, 26008812, 24351927, 26396237, 25899482, 25939886, 23937259)
12. 14-3-3 (YWHAE:YWHAZ:YWHAQ:YWHAG) [neuron] + LRRK2 {phosphorylated at S935, phosphorylated at s1444, phosphorylated at S910} [neuron] => LRRK2 {phosphorylated at S935, phosphorylated at s1444, phosphorylated at S910}:14-3-3 [neuron] (inhibited by LRRK2 {mutated R1441C/G/H} [neuron], LRRK2 {mutated Y1699C} [neuron], LRRK2 {mutated I2020T} [neuron]; PMID 20659021, 20642453, 21390248, 24351927)
13. LRRK2 {phosphorylated at S935, phosphorylated at s1444, phosphorylated at S910}:14-3-3 [neuron] inhibits kinase activity [neuron] (PMID 25500533, 20659021, 20642453, 21390248, 24351927)
14. STK25 [neuron] => STK25 {phosphorylated} [neuron] (catalysed by kinase activity [neuron]; PMID 22014436, 20949042)
15. TP53 [neuron] => TP53 {phosphorylated at T304, phosphorylated at T337} [neuron] (catalysed by MAPK14 [neuron], kinase activity [neuron]; PMID 26384650, 23714208)
16. STK24 [neuron] => STK24 {phosphorylated} [neuron] (catalysed by kinase activity [neuron]; PMID 22014436, 20949042)
17. FOXO1 [neuron] => FOXO1 {phosphorylated} [neuron] (catalysed by kinase activity [neuron]; PMID 20624856)
18. STK3 [neuron] => STK3 {phosphorylated} [neuron] (catalysed by kinase activity [neuron]; PMID 22014436, 20949042)
19. PRDX3 {active} [neuron] => PRDX3 {phosphorylated at T146} [neuron] (catalysed by kinase activity [neuron]; PMID 21850687)
20. TAOK3 [neuron] => TAOK3 {phosphorylated} [neuron] (catalysed by kinase activity [neuron]; PMID 22014436, 20949042)
21. 14-3-3 (YWHAE:YWHAZ:YWHAQ:YWHAG) [neuron] => LRRK2 {mutated R1441G} [neuron] (uncertain step; PMID 26546614)
22. 14-3-3 (YWHAE:YWHAZ:YWHAQ:YWHAG) [neuron] + LRRK2 {mutated G2019S} [neuron] => LRRK2:14-3-3 theta (YWHAQ:LRRK2 {mutated G2019S}) [neuron] (PMID 26546614)
23. LRRK2:14-3-3 theta (YWHAQ:LRRK2 {mutated G2019S}) [neuron] inhibits kinase activity [neuron] (PMID 26546614)
24. ARHGEF7 [neuron] activates RAC1 [neuron] (PMID 25500533)
25. RAC1 [neuron] activates actin polymerisation [trans-Golgi network] (PMID 25500533)
26. LRRK2 [neuron] => HSP90 [neuron] + LRRK2:HSP90 [neuron] (PMID 25500533)
27. LRRK2 [neuron] => LRRK2 dimer (LRRK2 {phosphorylated}:LRRK2 {phosphorylated}) {active} [neuron] (catalysed by LRRK2:HSP90 [neuron]; PMID 24863040, 26008812, 18397888, 23241358)
28. LRRK2 dimer (LRRK2 {phosphorylated}:LRRK2 {phosphorylated}) {active} [neuron] activates GTPase activity [neuron] (PMID 26008812, 26396237)
29. LRRK2 dimer (LRRK2 {phosphorylated}:LRRK2 {phosphorylated}) {active} [neuron] activates kinase activity [neuron] (PMID 24863040, 18397888)
30. HSP90 [neuron] + LRRK2 [neuron] => LRRK2:HSP90 [neuron] (PMID 21866175, 22612223)
31. LRRK2:HSP90 [neuron] inhibits UPS [neuron] (PMID 21866175)
32. LRRK2 [neuron] => (degraded) (catalysed by STUB1 [neuron], UPS [neuron]; PMID 19196961, 25939886, 19536328)
33. LRRK2 [neuron] may inhibit UPS [neuron] (PMID 21866175)
34. LRRK2 [neuron] => LRRK2 [exosome] (catalysed by 14-3-3 [neuron]; PMID 23886663)
35. LRRK2 [neuron] => LRRK2 {phosphorylated at S1292, active} [neuron] (catalysed by LRRK2 {mutated G2019S} [neuron], LRRK2 {mutated I2020T} [neuron], LRRK2 {mutated R1441C/G/H} [neuron]; PMID 26008812, 23241745, 23937259)
36. LRRK2 {phosphorylated at S1292, active} [neuron] => LRRK2 {phosphorylated at S1292} [exosome] (PMID 26865520, 26865512)
37. LRRK2 {phosphorylated at S1292, active} [neuron] activates kinase activity [neuron] (PMID 26008812, 23241745, 23937259)
38. LRRK2 {mutated G2019S} [neuron] activates kinase activity [neuron] (PMID 26008812, 24957201)
39. LRRK2 {mutated G2019S} [neuron] inhibits neurite outgrowth [neuron] (PMID 26546614)
40. LRRK2 {mutated R1441C/G/H} [neuron] inhibits GTPase activity [neuron] (PMID 26008812, 24957201)
41. LRRK2 {mutated R1441C/G/H} [neuron] activates LRRK2 {mutated R1441C/G/H} [inclusion body] (PMID 20659021, 20642453)
42. LRRK2 {mutated R1398H} [neuron] activates GTPase activity [neuron] (PMID 27013965)
43. LRRK2 {mutated Y1699C} [neuron] activates LRRK2 {mutated Y1699C} [inclusion body] (PMID 20659021, 20642453)
44. LRRK2 {mutated Y1699C} [neuron] inhibits GTPase activity [neuron] (PMID 26008812, 24957201)
45. LRRK2 {mutated I2020T} [neuron] activates LRRK2 {mutated I2020T} [inclusion body] (PMID 20659021, 20642453)
46. LRRK2 {mutated I2020T} [neuron] activates kinase activity [neuron] (PMID 26008812, 24957201)

Genes: LRRK2, ARHGEF7, PPP1CC, PPP1CB, PPP1CA, YWHAQ, YWHAE, YWHAZ, YWHAG, LAMB1, LMNA, STUB1, RAB29, RAC1, STK25, FOXO1, STK3, STK24, CSNK1A1, TAOK3, TP53, PRDX3, MAPK14, SIAH1

Outcomes and processes: GTPase activity, UPS, kinase activity, actin polymerisation, neurite outgrowth, nuclear lamina integrity, cell aging, dendrite development